A glycan

## Properties
  Mass: 1581.4
  Composition: (Gal)2 (GalNAc)1 (Glc)1 (Neu5Ac)3

The glycan described above: (Gal)2 (GalNAc)1 (Glc)1 (Neu5Ac)3
KEGG glycan G12169
